Organism: Anaeromyxobacter dehalogenans (strain ATCC BAA-258 / DSM 21875 / 2CP-1)

Sub-pathway: isopentenyl diphosphate from 1-deoxy-D-xylulose 5-phosphate
Step 1 of 6: 1-deoxy-D-xylulose 5-phosphate reductoisomerase, gene dxr (A2cp1_3723), UniProt B8J6S7, EC 1.1.1.267
  1-deoxy-D-xylulose 5-phosphate + NADPH + H(+) => 2-C-methyl-D-erythritol 4-phosphate + NADP(+) [RHEA:13717]
  Cofactors: Mg(2+), Mn(2+)
  Function: Catalyzes the NADPH-dependent rearrangement and reduction of 1-deoxy-D-xylulose-5-phosphate (DXP) to 2-C-methyl-D-erythritol 4-phosphate (MEP).
  Evidence for the pathway: by sequence model
Step 3 of 6: 4-diphosphocytidyl-2-C-methyl-D-erythritol kinase, gene ispE (A2cp1_0141), UniProt B8J808, EC 2.7.1.148
  4-CDP-2-C-methyl-D-erythritol + ATP = 4-CDP-2-C-methyl-D-erythritol 2-phosphate + ADP + H(+) [RHEA:18437]
  Evidence for the pathway: by sequence model

Pathway: isopentenyl diphosphate biosynthesis via DXP pathway (isoprenoid biosynthesis) in Anaeromyxobacter dehalogenans (strain ATCC BAA-258 / DSM 21875 / 2CP-1).
